Organism: Aeromonas hydrophila subsp. hydrophila (strain ATCC 7966 / DSM 30187 / BCRC 13018 / CCUG 14551 / JCM 1027 / KCTC 2358 / NCIMB 9240 / NCTC 8049)

Sub-pathway: deamido-NAD(+) from nicotinate D-ribonucleotide
Step 1 of 1: Probable nicotinate-nucleotide adenylyltransferase, gene nadD (AHA_3251), UniProt A0KN91, EC 2.7.7.18
  nicotinate beta-D-ribonucleotide + ATP + H(+) = deamido-NAD(+) + diphosphate [RHEA:22860]
  Function: Catalyzes the reversible adenylation of nicotinate mononucleotide (NaMN) to nicotinic acid adenine dinucleotide (NaAD).
  Evidence for the pathway: by sequence model

Pathway: NAD(+) biosynthesis (cofactor biosynthesis) in Aeromonas hydrophila subsp. hydrophila (strain ATCC 7966 / DSM 30187 / BCRC 13018 / CCUG 14551 / JCM 1027 / KCTC 2358 / NCIMB 9240 / NCTC 8049).
